Curated chemical-gene interactions, Comparative Toxicogenomics Database
Organism: Homo sapiens

The compound results in increased expression of mRNA:
- ALDH2, ALDH3B1, CYP1A1, CYP2E1, DHDH, EPHX1 (PMID 33269480)

The compound results in increased secretion of protein:
- CCL2 (PMID 33269480)

Compound: mesitylene (MeSH C010219)
